# (3R)-3-hydroxyacyl-CoA dehydrogenase / 3a,7a,12a-trihydroxy-5b-cholest-24-enoyl-CoA hydratase / enoyl-CoA hydratase 2
KEGG ortholog K12405
Symbol: HSD17B4
EC: 1.1.1.-, 4.2.1.107, 4.2.1.119

## Reactions catalysed
- (24E)-3alpha,7alpha-Dihydroxy-5beta-cholest-24-enoyl-CoA + H2O <=> (24R,25R)-3alpha,7alpha,24-Trihydroxy-5beta-cholestanoyl-CoA (R04809)
- (24R,25R)-3alpha,7alpha,24-Trihydroxy-5beta-cholestanoyl-CoA + NAD+ <=> 3alpha,7alpha-Dihydroxy-5beta-24-oxocholestanoyl-CoA + NADH + H+ (R04810)
- (24R,25R)-3alpha,7alpha,12alpha,24-Tetrahydroxy-5beta-cholestanoyl-CoA + NAD+ <=> 3alpha,7alpha,12alpha-Trihydroxy-5beta-24-oxocholestanoyl-CoA + NADH + H+ (R04812)
- (24R,25R)-3alpha,7alpha,12alpha,24-Tetrahydroxy-5beta-cholestanoyl-CoA <=> (24E)-3alpha,7alpha,12alpha-Trihydroxy-5beta-cholest-24-enoyl-CoA + H2O (R04813)
- (3R,6Z,9Z,12Z,15Z,18Z,21Z)-3-Hydroxytetracosahexaenoyl-CoA <=> (2E,6Z,9Z,12Z,15Z,18Z,21Z)-Tetracosaheptaenoyl-CoA + H2O (R07935)
- (3R,6Z,9Z,12Z,15Z,18Z,21Z)-3-Hydroxytetracosahexaenoyl-CoA + NAD+ <=> (6Z,9Z,12Z,15Z,18Z,21Z)-3-Oxotetracosahexaenoyl-CoA + NADH + H+ (R07936)
- (3R,6Z,9Z,12Z,15Z,18Z)-3-Hydroxytetracosapentaenoyl-CoA <=> (2E,6Z,9Z,12Z,15Z,18Z)-Tetracosahexaenoyl-CoA + H2O (R07951)
- (3R,6Z,9Z,12Z,15Z,18Z)-3-Hydroxytetracosapentaenoyl-CoA + NAD+ <=> (6Z,9Z,12Z,15Z,18Z)-3-Oxotetracosapentaenoyl-CoA + NADH + H+ (R07952)
- (3R)-3-Hydroxyacyl-CoA <=> trans-2,3-Dehydroacyl-CoA + H2O (R09698)

## Pathways
- Primary bile acid biosynthesis (map00120)
- Biosynthesis of unsaturated fatty acids (map01040)
- Metabolic pathways (map01100)
- Fatty acid metabolism (map01212)
- Peroxisome (map04146)

## Modules
- Bile acid biosynthesis, cholesterol => cholate/chenodeoxycholate (M00104)
- beta-Oxidation, peroxisome, VLCFA (M00861)
- beta-Oxidation, peroxisome, tri/dihydroxycholestanoyl-CoA => choloyl/chenodeoxycholoyl-CoA (M00862)

## Diseases
- Peroxisomal beta-oxidation enzyme deficiency (H00407)
- Perrault syndrome (H02095)
- D-bifunctional protein deficiency (H02098)

## Functional classification
- Enzymes > 4. Lyases > 4.2  Carbon-oxygen lyases > 4.2.1  Hydro-lyases > 4.2.1.107  3alpha,7alpha,12alpha-trihydroxy-5beta-cholest-24-enoyl-CoA hydratase
- Enzymes > 4. Lyases > 4.2  Carbon-oxygen lyases > 4.2.1  Hydro-lyases > 4.2.1.119  enoyl-CoA hydratase 2

## Genes in model organisms
- Homo sapiens (human): HSD17B4
- Mus musculus (house mouse): Hsd17b4
- Drosophila melanogaster (fruit fly): Mfe2
- Rattus norvegicus (rat): Hsd17b4
- Danio rerio (zebrafish): hsd17b4

## Cross-references
- GO: 0033989

## References
- Jiang LL et al. Structure of D-3-hydroxyacyl-CoA dehydratase/D-3-hydroxyacyl-CoA dehydrogenase bifunctional protein. J Biochem 121:364-9 (1997) PMID:9089413
- Koski KM et al. Crystal structure of 2-enoyl-CoA hydratase 2 from human peroxisomal multifunctional enzyme type 2. J Mol Biol 345:1157-69 (2005) doi:10.1016/j.jmb.2004.11.009
